Pathway figure: Significant modular analysis and function enrichment analysis based on PPI network
Paper: Prognostic value and immune infiltration of novel signatures in clear cell renal cell carcinoma microenvironment. Wen-Hao Xu, et al. Aging (Albany NY). 2019 Sep 15;11(17):6999-7020. PMC6756904, F3

Caption: Significant modular analysis and function enrichment analysis based on PPI network. (A) PPI network was constructed using a total of 77 commonly up-regulated DEGs. MCODE, plug-in of Cytoscape, was used to detect most significant co-regulated modular. The most significant modular including AGPAT9, AQP7, HMGCS2, KLF15, MLXIPL and PPARGC1A, was marked in yellow. (B) functional annotations indicated that 77 DEGs were mostly involved in carbohydrate digestion and absorption, fatty acid transmembrane transport activity, PPAP signaling pathway, response to methionine, insulin resistance, water channel activity, enamel mineralization, negative regulation of mitochondrial fission, etc.
